SO2426 regulon
Shewanella oneidensis MR-1, CollecTF

Regulator gene: Q8EEF6

Activated targets (3):
Operon SO_3030 to SO_3032
  - SO_3030: site CTGTAACAGCAAAT at NC_004347.2:3139864-3139877, Ad-hoc quantitative phenotype observation, Consensus search, EMSA, Motif-discovery, PMID 21624143
  - SO_3031
  - SO_3032
